Cisplatin (part 30 of 34)
Homo sapiens, Comparative Toxicogenomics Database, MeSH D002945

- Vehicle Emissions promotes the reaction [Cisplatin results in increased detection of oxidative stress], in HEK293 Cells (PMID 24113306)
- [Hydrogen Peroxide results in increased susceptibility to Cisplatin] which results in increased DNA catabolic process, in Lymphoid Progenitor Cells, Cell Line, Tumor (PMID 34196753)
- 3-amino-6-(4-(methylsulfonyl)phenyl)-N-phenylpyrazine-2-carboxamide promotes the reaction [Cisplatin results in increased DNA catabolic process, endonucleolytic], in Breast, Cell Line, Tumor (PMID 37802411)
- Cisplatin promotes the reaction [selenocystine results in increased DNA catabolic process, endonucleolytic], in Hep G2 Cells (PMID 39461470)
- Cisplatin promotes the reaction [selenocystine results in increased DNA catabolic process, endonucleolytic], in Hepatocytes, Cell Line, Tumor (PMID 39461470)
- Cisplatin results in increased DNA catabolic process, endonucleolytic, in Breast, Cell Line, Tumor (PMID 37802411)
- Cisplatin results in increased DNA catabolic process, endonucleolytic, in Lung, Cell Line, Tumor (PMID 36425765)
- Cisplatin results in increased DNA catabolic process, endonucleolytic, in Hep G2 Cells (PMID 39461470)
- Cisplatin results in increased DNA catabolic process, endonucleolytic, in Hepatocytes, Cell Line, Tumor (PMID 39461470)
- [Cisplatin results in increased DNA catabolic process, endonucleolytic] which results in increased expression of H2AX protein, in Breast, Cell Line, Tumor (PMID 37802411)
- MAPK15 protein affects the reaction [Cisplatin results in increased DNA catabolic process, endonucleolytic], in Lung, Cell Line, Tumor (PMID 36425765)
- [PARP3 protein mutant form results in increased susceptibility to Cisplatin] which results in increased DNA catabolic process, endonucleolytic, in MDA-MB-231 Cells (PMID 38830565)
- [PTEN protein affects the susceptibility to 3-amino-6-(4-(methylsulfonyl)phenyl)-N-phenylpyrazine-2-carboxamide] affects the reaction [Cisplatin results in increased DNA catabolic process, endonucleolytic], in Breast, Cell Line, Tumor (PMID 37802411)
- selenocystine promotes the reaction [Cisplatin results in increased DNA catabolic process, endonucleolytic], in Hep G2 Cells (PMID 39461470)
- selenocystine promotes the reaction [Cisplatin results in increased DNA catabolic process, endonucleolytic], in Hepatocytes, Cell Line, Tumor (PMID 39461470)
- Cisplatin results in increased DNA modification, in Ovary, Cell Line, Tumor (PMID 24999622)
- [Cisplatin results in increased DNA modification] which results in increased abundance of 8-Hydroxy-2'-Deoxyguanosine, in Ovary, Cell Line, Tumor (PMID 24999622)
- [N-(oxo-5,6-dihydrophenanthridin-2-yl)-N,N-dimethylacetamide hydrochloride affects the susceptibility to Cisplatin] which results in decreased DNA modification, in Kidney Tubules, Proximal, Epithelial Cells, Cell Line, Transformed (PMID 27722009)
- [[N-(oxo-5,6-dihydrophenanthridin-2-yl)-N,N-dimethylacetamide hydrochloride affects the susceptibility to Cisplatin] which results in decreased DNA modification] which results in decreased abundance of 8-Hydroxy-2'-Deoxyguanosine, in Kidney Tubules, Proximal, Epithelial Cells, Cell Line, Transformed (PMID 27722009)
- Quercetin inhibits the reaction [Cisplatin results in increased DNA modification], in Ovary, Cell Line, Tumor (PMID 24999622)
- Quercetin inhibits the reaction [[Cisplatin results in increased DNA modification] which results in increased abundance of 8-Hydroxy-2'-Deoxyguanosine], in Ovary, Cell Line, Tumor (PMID 24999622)
- [SIRT3 protein affects the susceptibility to Cisplatin] which results in decreased DNA modification, in Kidney Tubules, Proximal, Epithelial Cells, Cell Line, Transformed (PMID 27722009)
- [[SIRT3 protein affects the susceptibility to Cisplatin] which results in decreased DNA modification] which results in decreased abundance of 8-Hydroxy-2'-Deoxyguanosine, in Kidney Tubules, Proximal, Epithelial Cells, Cell Line, Transformed (PMID 27722009)
- SIRT3 protein promotes the reaction [[N-(oxo-5,6-dihydrophenanthridin-2-yl)-N,N-dimethylacetamide hydrochloride affects the susceptibility to Cisplatin] which results in decreased DNA modification], in Kidney Tubules, Proximal, Epithelial Cells, Cell Line, Transformed (PMID 27722009)
- SIRT3 protein promotes the reaction [[[N-(oxo-5,6-dihydrophenanthridin-2-yl)-N,N-dimethylacetamide hydrochloride affects the susceptibility to Cisplatin] which results in decreased DNA modification] which results in decreased abundance of 8-Hydroxy-2'-Deoxyguanosine], in Kidney Tubules, Proximal, Epithelial Cells, Cell Line, Transformed (PMID 27722009)
- 3-amino-6-(4-(methylsulfonyl)phenyl)-N-phenylpyrazine-2-carboxamide promotes the reaction [Cisplatin results in decreased double-strand break repair via homologous recombination], in Breast, Cell Line, Tumor (PMID 37802411)
- Cisplatin results in decreased double-strand break repair via homologous recombination, in Breast, Cell Line, Tumor (PMID 37802411)
- [Cisplatin results in decreased double-strand break repair via homologous recombination] which results in decreased expression of RAD51 protein, in Breast, Cell Line, Tumor (PMID 37802411)
- [PTEN protein affects the susceptibility to 3-amino-6-(4-(methylsulfonyl)phenyl)-N-phenylpyrazine-2-carboxamide] affects the reaction [Cisplatin results in increased double-strand break repair via homologous recombination], in Breast, Cell Line, Tumor (PMID 37802411)
- acetyl-11-ketoboswellic acid inhibits the reaction [[Cisplatin results in increased negative regulation of mitotic cell cycle] which results in decreased G0 to G1 transition], in A549 Cells (PMID 32562082)
- [Cisplatin affects mitotic cell cycle process] which results in increased G0 to G1 transition, in Hep G2 Cells (PMID 39461470)
- [Cisplatin affects mitotic cell cycle process] which results in increased G0 to G1 transition, in Hepatocytes, Cell Line, Tumor (PMID 39461470)
- [Cisplatin affects mitotic cell cycle] which affects G0 to G1 transition, in HCT116 Cells (PMID 34126102)
- [Cisplatin affects mitotic cell cycle] which results in decreased G0 to G1 transition, in HL-60 Cells (PMID 33522649)
- [Cisplatin affects mitotic cell cycle] which results in decreased G0 to G1 transition, in HeLa Cells (PMID 33522649)
- [[Cisplatin co-treated with S63845] affects mitotic cell cycle process] which results in increased G0 to G1 transition, in Breast, Cell Line, Tumor (PMID 37760451)
- Cisplatin promotes the reaction [[selenocystine affects mitotic cell cycle process] which results in increased G0 to G1 transition], in Hepatocytes, Cell Line, Tumor (PMID 39461470)
- [Cisplatin results in increased negative regulation of mitotic cell cycle] which results in decreased G0 to G1 transition, in A549 Cells (PMID 32562082)
- Deferoxamine inhibits the reaction [[Cisplatin affects mitotic cell cycle] which affects G0 to G1 transition], in HCT116 Cells (PMID 34126102)
- selenocystine promotes the reaction [[Cisplatin affects mitotic cell cycle process] which results in increased G0 to G1 transition], in Hep G2 Cells (PMID 39461470)
- selenocystine promotes the reaction [[Cisplatin affects mitotic cell cycle process] which results in increased G0 to G1 transition], in Hepatocytes, Cell Line, Tumor (PMID 39461470)
- acetyl-11-ketoboswellic acid inhibits the reaction [[Cisplatin results in increased negative regulation of mitotic cell cycle] which results in increased G2/M transition of mitotic cell cycle], in A549 Cells (PMID 32562082)
- [Cisplatin affects mitotic cell cycle process] which results in decreased G2/M transition of mitotic cell cycle, in Hep G2 Cells (PMID 39461470)
- [Cisplatin affects mitotic cell cycle process] which results in increased G2/M transition of mitotic cell cycle, in Breast, Cell Line, Tumor (PMID 37760451)
- [Cisplatin affects mitotic cell cycle process] which results in increased G2/M transition of mitotic cell cycle, in Hepatocytes, Cell Line, Tumor (PMID 39461470)
- [Cisplatin affects mitotic cell cycle] which results in increased G2/M transition of mitotic cell cycle, in HL-60 Cells (PMID 33522649)
- [Cisplatin affects mitotic cell cycle] which results in increased G2/M transition of mitotic cell cycle, in HeLa Cells (PMID 33522649)
- [[Cisplatin co-treated with S63845] affects mitotic cell cycle process] which results in increased G2/M transition of mitotic cell cycle, in Breast, Cell Line, Tumor (PMID 37760451)
- Cisplatin inhibits the reaction [[selenocystine affects mitotic cell cycle process] which results in decreased G2/M transition of mitotic cell cycle], in Hepatocytes, Cell Line, Tumor (PMID 39461470)
- Cisplatin inhibits the reaction [[selenocystine affects mitotic cell cycle process] which results in increased G2/M transition of mitotic cell cycle], in Hep G2 Cells (PMID 39461470)
- [Cisplatin results in increased negative regulation of mitotic cell cycle] which results in increased G2/M transition of mitotic cell cycle, in HeLa Cells (PMID 31303961)
- [Cisplatin results in increased negative regulation of mitotic cell cycle] which results in increased G2/M transition of mitotic cell cycle, in Cervix Uteri, Cell Line, Transformed (PMID 31303961)
- [Cisplatin results in increased negative regulation of mitotic cell cycle] which results in increased G2/M transition of mitotic cell cycle, in HT29 Cells (PMID 18468580)
- [Cisplatin results in increased negative regulation of mitotic cell cycle] which results in increased G2/M transition of mitotic cell cycle, in A549 Cells (PMID 32562082)
- N-(oxo-5,6-dihydrophenanthridin-2-yl)-N,N-dimethylacetamide hydrochloride promotes the reaction [[Cisplatin results in increased negative regulation of mitotic cell cycle] which results in increased G2/M transition of mitotic cell cycle], in HT29 Cells (PMID 18468580)
- [[N-(oxo-5,6-dihydrophenanthridin-2-yl)-N,N-dimethylacetamide hydrochloride results in increased susceptibility to Cisplatin] which results in increased negative regulation of mitotic cell cycle] which results in increased G2/M transition of mitotic cell cycle, in HT29 Cells (PMID 18468580)
- selenocystine inhibits the reaction [[Cisplatin affects mitotic cell cycle process] which results in increased G2/M transition of mitotic cell cycle], in Hepatocytes, Cell Line, Tumor (PMID 39461470)
- 2-aminoethoxydiphenyl borate inhibits the reaction [[[GJB1 protein co-treated with GJB2 protein] results in increased gap junction-mediated intercellular transport] which results in increased susceptibility to Cisplatin], in HeLa Cells (PMID 23900706)
- [[GJB1 protein co-treated with GJB2 protein] results in increased gap junction-mediated intercellular transport] which results in increased susceptibility to Cisplatin, in HeLa Cells (PMID 23900706)
- Cisplatin results in decreased glomerular filtration, in Kidney (PMID 27317936)
- Cisplatin results in decreased glucose import, in Liver, Cell Line, Tumor (PMID 28073184)
- [Cisplatin co-treated with eprenetapopt] results in decreased glutathione biosynthetic process, in Lung, Cell Line, Tumor (PMID 29690507)
- [Cisplatin co-treated with Oxygen deficiency] promotes the reaction [eprenetapopt results in decreased glutathione biosynthetic process], in Lung, Cell Line, Tumor (PMID 29690507)
- [Cisplatin co-treated with Proadifen] results in decreased glutathione biosynthetic process, in Ovary, Cell Line, Tumor (PMID 26721606)
- Cisplatin promotes the reaction [Vehicle Emissions results in decreased glutathione biosynthetic process], in HEK293 Cells (PMID 24113306)
- Cisplatin results in decreased glutathione biosynthetic process, in HEK293 Cells (PMID 24113306)
- Cisplatin results in decreased glutathione biosynthetic process, in Lung, Cell Line, Tumor (PMID 25776512)
- Cisplatin results in decreased glutathione biosynthetic process, in Kidney Tubules, Cell Line (PMID 30452898)
- Curcumin inhibits the reaction [Cisplatin promotes the reaction [Vehicle Emissions results in decreased glutathione biosynthetic process]], in HEK293 Cells (PMID 24113306)
- Curcumin inhibits the reaction [Cisplatin results in decreased glutathione biosynthetic process], in HEK293 Cells (PMID 24113306)
- Curcumin inhibits the reaction [Vehicle Emissions promotes the reaction [Cisplatin results in decreased glutathione biosynthetic process]], in HEK293 Cells (PMID 24113306)
- Omeprazole inhibits the reaction [Cisplatin results in decreased glutathione biosynthetic process], in Kidney Tubules, Cell Line (PMID 30452898)
- Vehicle Emissions promotes the reaction [Cisplatin results in decreased glutathione biosynthetic process], in HEK293 Cells (PMID 24113306)
- Cisplatin results in decreased glutathione derivative biosynthetic process, in Kidney, HEK293 Cells (PMID 22271272)
- Emodin promotes the reaction [Cisplatin results in decreased glutathione derivative biosynthetic process], in Kidney, HEK293 Cells (PMID 22271272)
- [Arsenic Trioxide co-treated with Cisplatin] affects glutathione metabolic process, in Liver, Cell Line, Tumor (PMID 33634982)
- [[Arsenic Trioxide co-treated with Cisplatin] affects glutathione metabolic process] which results in decreased abundance of Glutathione, in Liver, Cell Line, Tumor (PMID 33634982)
- Cisplatin affects glutathione metabolic process, in Kidney, HEK293 Cells (PMID 22271272)
- Cisplatin affects glutathione metabolic process, in Kidney Tubules, Proximal, Epithelial Cells, Cell Line, Transformed (PMID 34785303)
- Cisplatin affects glutathione metabolic process, in Brain, Cell Line, Tumor (PMID 35395232)
- Cisplatin affects glutathione metabolic process, in A549 Cells (PMID 36460226)
- Cisplatin affects glutathione metabolic process, in HT29 Cells (PMID 36460226)
- Cisplatin affects glutathione metabolic process, in Chondrocytes, Cell Line, Transformed (PMID 37497868)
- Cisplatin affects glutathione metabolic process, in Colon, Cell Line, Tumor (PMID 39053794)
- [Cisplatin affects glutathione metabolic process] which results in decreased abundance of Glutathione, in Kidney, HEK293 Cells (PMID 22271272)
- [Cisplatin affects glutathione metabolic process] which results in decreased abundance of Glutathione, in Kidney Tubules, Proximal, Epithelial Cells, Cell Line, Transformed (PMID 34785303)
- [Cisplatin affects glutathione metabolic process] which results in decreased abundance of Glutathione, in Brain, Cell Line, Tumor (PMID 35395232)
- [Cisplatin affects glutathione metabolic process] which results in decreased abundance of Glutathione, in A549 Cells (PMID 36460226)
- [Cisplatin affects glutathione metabolic process] which results in decreased abundance of Glutathione, in HT29 Cells (PMID 36460226)
- [Cisplatin affects glutathione metabolic process] which results in decreased abundance of Glutathione, in Chondrocytes, Cell Line, Transformed (PMID 37497868)
- [Cisplatin affects glutathione metabolic process] which results in decreased abundance of Glutathione, in Colon, Cell Line, Tumor (PMID 39053794)
- Cisplatin promotes the reaction [CP-673,451 results in increased glutathione metabolic process], in A549 Cells (PMID 29857117)
- Cisplatin promotes the reaction [[CP-673,451 results in increased glutathione metabolic process] which results in decreased abundance of Glutathione], in A549 Cells (PMID 29857117)
- Cisplatin results in increased glutathione metabolic process, in A549 Cells (PMID 29857117)
- [Cisplatin results in increased glutathione metabolic process] which results in decreased abundance of Glutathione, in A549 Cells (PMID 29857117)
- CP-673,451 promotes the reaction [Cisplatin results in increased glutathione metabolic process], in A549 Cells (PMID 29857117)
- CP-673,451 promotes the reaction [[Cisplatin results in increased glutathione metabolic process] which results in decreased abundance of Glutathione], in A549 Cells (PMID 29857117)
- Eicosapentaenoic Acid promotes the reaction [[Cisplatin affects glutathione metabolic process] which results in decreased abundance of Glutathione], in Brain, Cell Line, Tumor (PMID 35395232)
- Emodin inhibits the reaction [Cisplatin affects glutathione metabolic process], in Kidney, HEK293 Cells (PMID 22271272)
- Emodin inhibits the reaction [[Cisplatin affects glutathione metabolic process] which results in decreased abundance of Glutathione], in Kidney, HEK293 Cells (PMID 22271272)
- gap 27 peptide inhibits the reaction [[Cisplatin affects glutathione metabolic process] which results in decreased abundance of Glutathione], in Kidney Tubules, Proximal, Epithelial Cells, Cell Line, Transformed (PMID 34785303)
- GJA1 protein affects the reaction [[Cisplatin affects glutathione metabolic process] which results in decreased abundance of Glutathione], in Kidney Tubules, Proximal, Epithelial Cells, Cell Line, Transformed (PMID 34785303)
- NFE2L2 protein affects the reaction [SRT1720 inhibits the reaction [[Cisplatin affects glutathione metabolic process] which results in decreased abundance of Glutathione]], in Chondrocytes, Cell Line, Transformed (PMID 37497868)
- PPARGC1A protein affects the reaction [SRT1720 inhibits the reaction [[Cisplatin affects glutathione metabolic process] which results in decreased abundance of Glutathione]], in Chondrocytes, Cell Line, Transformed (PMID 37497868)
- Ropivacaine promotes the reaction [[Cisplatin affects glutathione metabolic process] which results in decreased abundance of Glutathione], in Colon, Cell Line, Tumor (PMID 39053794)
- [Ropivacaine results in increased susceptibility to Cisplatin] which affects glutathione metabolic process, in Colon, Cell Line, Tumor (PMID 39053794)
- [[Ropivacaine results in increased susceptibility to Cisplatin] which affects glutathione metabolic process] which results in decreased abundance of Glutathione, in Colon, Cell Line, Tumor (PMID 39053794)
- SRT1720 inhibits the reaction [[Cisplatin affects glutathione metabolic process] which results in decreased abundance of Glutathione], in Chondrocytes, Cell Line, Transformed (PMID 37497868)
- Cisplatin results in decreased glutathione peroxidase activity, in HEK293 Cells (PMID 24113306)
- Cisplatin results in decreased glutathione peroxidase activity, in Lung, Cell Line, Tumor (PMID 25776512)
- Curcumin inhibits the reaction [Cisplatin results in decreased glutathione peroxidase activity], in HEK293 Cells (PMID 24113306)
- Curcumin inhibits the reaction [Vehicle Emissions promotes the reaction [Cisplatin results in decreased glutathione peroxidase activity]], in HEK293 Cells (PMID 24113306)
- Vehicle Emissions promotes the reaction [Cisplatin results in decreased glutathione peroxidase activity], in HEK293 Cells (PMID 24113306)
- [Omeprazole results in increased susceptibility to Cisplatin] which affects guanosine metabolic process, in A549 Cells (PMID 35447140)
- [[Omeprazole results in increased susceptibility to Cisplatin] which affects guanosine metabolic process] which affects the abundance of Guanosine Monophosphate, in A549 Cells (PMID 35447140)
- Cisplatin promotes the reaction [selenocystine results in decreased homologous recombination], in Hepatocytes, Cell Line, Tumor (PMID 39461470)
- Cisplatin results in decreased homologous recombination, in Hep G2 Cells (PMID 39461470)
- Cisplatin results in decreased homologous recombination, in Hepatocytes, Cell Line, Tumor (PMID 39461470)
- selenocystine promotes the reaction [Cisplatin results in decreased homologous recombination], in Hep G2 Cells (PMID 39461470)
- selenocystine promotes the reaction [Cisplatin results in decreased homologous recombination], in Hepatocytes, Cell Line, Tumor (PMID 39461470)
- Cisplatin results in increased homotypic cell-cell adhesion, in Lung, Cell Line, Tumor (PMID 33969609)
- FTL protein affects the reaction [Cisplatin results in increased homotypic cell-cell adhesion], in Lung, Cell Line, Tumor (PMID 33969609)
- Cisplatin affects import into cell, in Intestine, Large, Cell Line, Tumor (PMID 31255669)
- [Cisplatin affects import into cell] which results in increased import of Propidium, in Intestine, Large, Cell Line, Tumor (PMID 31255669)
- isoliensinine promotes the reaction [[Cisplatin affects import into cell] which results in increased import of Propidium], in Intestine, Large, Cell Line, Tumor (PMID 31255669)
- neferine promotes the reaction [[Cisplatin affects import into cell] which results in increased import of Propidium], in Intestine, Large, Cell Line, Tumor (PMID 31255669)
- CDKN1A protein promotes the reaction [Cisplatin results in increased iron import into cell], in Kidney, Kidney Tubules, Cell Line (PMID 39353481)
- Cisplatin results in increased iron import into cell, in Kidney, Kidney Tubules, Cell Line (PMID 39353481)
- Deferoxamine inhibits the reaction [Cisplatin results in increased iron import into cell], in Kidney, Kidney Tubules, Cell Line (PMID 39353481)
- Cisplatin affects iron ion homeostasis, in Lung, Cell Line, Tumor, Lysosomes (PMID 33969609)
- [Cisplatin affects iron ion homeostasis] which results in decreased abundance of Iron, in Lung, Cell Line, Tumor, Lysosomes (PMID 33969609)
- Cisplatin results in decreased lactate biosynthetic process, in Liver, Cell Line, Tumor (PMID 28073184)
- 20-hydroxy-5,8,11,14-eicosatetraenoic acid promotes the reaction [Cisplatin results in increased lactate dehydrogenase activity], in Kidney Tubules, Proximal, Epithelial Cells, Cell Line (PMID 26558470)
- Cisplatin results in increased lactate dehydrogenase activity, in Kidney Tubules, Proximal, Epithelial Cells, Cell Line (PMID 26558470)
- Clofibrate promotes the reaction [Cisplatin results in increased lactate dehydrogenase activity], in Kidney Tubules, Proximal, Epithelial Cells, Cell Line (PMID 26558470)
- HET0016 inhibits the reaction [Cisplatin results in increased lactate dehydrogenase activity], in Kidney Tubules, Proximal, Epithelial Cells, Cell Line (PMID 26558470)
- Acetylcysteine inhibits the reaction [[Cisplatin affects lipid catabolic process] which results in increased abundance of Malondialdehyde], in Mesangial Cells, Cells, Cultured (PMID 29962303)
- Carbidopa inhibits the reaction [[Cisplatin affects lipid catabolic process] which results in increased abundance of Malondialdehyde], in Kidney Tubules, Proximal, Cell Line (PMID 34560070)
- Cisplatin affects lipid catabolic process, in Mesangial Cells, Cells, Cultured (PMID 29962303)
- Cisplatin affects lipid catabolic process, in Kidney Tubules, Proximal, Cell Line (PMID 34560070)
- Cisplatin affects lipid catabolic process, in Brain, Cell Line, Tumor (PMID 35395232)
- [Cisplatin affects lipid catabolic process] which results in increased abundance of Lipid Peroxides, in Brain, Cell Line, Tumor (PMID 35395232)
- [Cisplatin affects lipid catabolic process] which results in increased abundance of Malondialdehyde, in Mesangial Cells, Cells, Cultured (PMID 29962303)
- [Cisplatin affects lipid catabolic process] which results in increased abundance of Malondialdehyde, in Kidney Tubules, Proximal, Cell Line (PMID 34560070)
- Cisplatin results in increased lipid catabolic process, in Lung, Cell Line, Tumor (PMID 25776512)
- Cisplatin results in increased lipid catabolic process, in Kidney Tubules, Cell Line (PMID 30452898)
- Cisplatin results in increased lipid catabolic process, in Kidney Tubules, Proximal, Cell Line (PMID 25806124)
- [Cisplatin results in increased lipid catabolic process] which results in increased abundance of Lipid Peroxides, in Kidney Tubules, Proximal, Cell Line (PMID 25806124)
- Clorgyline inhibits the reaction [[Cisplatin affects lipid catabolic process] which results in increased abundance of Malondialdehyde], in Kidney Tubules, Proximal, Cell Line (PMID 34560070)
- Eicosapentaenoic Acid promotes the reaction [[Cisplatin affects lipid catabolic process] which results in increased abundance of Lipid Peroxides], in Brain, Cell Line, Tumor (PMID 35395232)
- N-(oxo-5,6-dihydrophenanthridin-2-yl)-N,N-dimethylacetamide hydrochloride inhibits the reaction [Cisplatin results in increased lipid catabolic process], in Kidney Tubules, Proximal, Cell Line (PMID 25806124)
- N-(oxo-5,6-dihydrophenanthridin-2-yl)-N,N-dimethylacetamide hydrochloride inhibits the reaction [[Cisplatin results in increased lipid catabolic process] which results in increased abundance of Lipid Peroxides], in Kidney Tubules, Proximal, Cell Line (PMID 25806124)
- Omeprazole inhibits the reaction [Cisplatin results in increased lipid catabolic process], in Kidney Tubules, Cell Line (PMID 30452898)
- Rutin inhibits the reaction [[Cisplatin affects lipid catabolic process] which results in increased abundance of Malondialdehyde], in Mesangial Cells, Cells, Cultured (PMID 29962303)
- [sarpogrelate co-treated with Carbidopa] inhibits the reaction [[Cisplatin affects lipid catabolic process] which results in increased abundance of Malondialdehyde], in Kidney Tubules, Proximal, Cell Line (PMID 34560070)
- sarpogrelate inhibits the reaction [[Cisplatin affects lipid catabolic process] which results in increased abundance of Malondialdehyde], in Kidney Tubules, Proximal, Cell Line (PMID 34560070)
- Cisplatin results in increased lipid oxidation, in A549 Cells (PMID 36460226)
- Cisplatin results in increased lipid oxidation, in HT29 Cells (PMID 36460226)
- [Cisplatin results in increased lipid oxidation] which results in increased abundance of Malondialdehyde, in A549 Cells (PMID 36460226)
- [Cisplatin results in increased lipid oxidation] which results in increased abundance of Malondialdehyde, in HT29 Cells (PMID 36460226)
- [N-(oxo-5,6-dihydrophenanthridin-2-yl)-N,N-dimethylacetamide hydrochloride affects the susceptibility to Cisplatin] which results in decreased lipid oxidation, in Kidney Tubules, Proximal, Epithelial Cells, Cell Line, Transformed (PMID 27722009)
- [[N-(oxo-5,6-dihydrophenanthridin-2-yl)-N,N-dimethylacetamide hydrochloride affects the susceptibility to Cisplatin] which results in decreased lipid oxidation] which results in decreased abundance of Lipid Peroxides, in Kidney Tubules, Proximal, Epithelial Cells, Cell Line, Transformed (PMID 27722009)
- [SIRT3 protein affects the susceptibility to Cisplatin] which results in decreased lipid oxidation, in Kidney Tubules, Proximal, Epithelial Cells, Cell Line, Transformed (PMID 27722009)
- [[SIRT3 protein affects the susceptibility to Cisplatin] which results in decreased lipid oxidation] which results in decreased abundance of Lipid Peroxides, in Kidney Tubules, Proximal, Epithelial Cells, Cell Line, Transformed (PMID 27722009)
- SIRT3 protein promotes the reaction [[N-(oxo-5,6-dihydrophenanthridin-2-yl)-N,N-dimethylacetamide hydrochloride affects the susceptibility to Cisplatin] which results in decreased lipid oxidation], in Kidney Tubules, Proximal, Epithelial Cells, Cell Line, Transformed (PMID 27722009)
- SIRT3 protein promotes the reaction [[[N-(oxo-5,6-dihydrophenanthridin-2-yl)-N,N-dimethylacetamide hydrochloride affects the susceptibility to Cisplatin] which results in decreased lipid oxidation] which results in decreased abundance of Lipid Peroxides], in Kidney Tubules, Proximal, Epithelial Cells, Cell Line, Transformed (PMID 27722009)
- Cisplatin affects MAPK cascade, in Lung, Cell Line, Tumor (PMID 18676776)
- Cisplatin results in increased MAP kinase activity, in Kidney Tubules, Proximal (PMID 37087747)
- madecassoside inhibits the reaction [Cisplatin results in increased MAP kinase activity], in Kidney Tubules, Proximal (PMID 37087747)
- [Cisplatin affects regulation of mitochondrial membrane potential] which results in increased membrane depolarization, in Chondrocytes, Cell Line, Transformed, Mitochondria (PMID 37497868)
- [Cisplatin affects regulation of mitochondrial membrane potential] which results in increased membrane depolarization, in Colon, Cell Line, Tumor, Mitochondria (PMID 39053794)
- Cisplatin results in increased membrane depolarization, in Chondrocytes, Cell Line, Transformed, Mitochondria (PMID 37497868)
- Cisplatin results in increased membrane depolarization, in Colon, Cell Line, Tumor, Mitochondria (PMID 39053794)
- PPARGC1A protein affects the reaction [SRT1720 inhibits the reaction [[Cisplatin affects regulation of mitochondrial membrane potential] which results in increased membrane depolarization]], in Chondrocytes, Cell Line, Transformed, Mitochondria (PMID 37497868)
- PPARGC1A protein affects the reaction [SRT1720 inhibits the reaction [Cisplatin results in increased membrane depolarization]], in Chondrocytes, Cell Line, Transformed, Mitochondria (PMID 37497868)
- SRT1720 inhibits the reaction [[Cisplatin affects regulation of mitochondrial membrane potential] which results in increased membrane depolarization], in Chondrocytes, Cell Line, Transformed, Mitochondria (PMID 37497868)
- SRT1720 inhibits the reaction [Cisplatin results in increased membrane depolarization], in Chondrocytes, Cell Line, Transformed, Mitochondria (PMID 37497868)
- Cisplatin results in increased membrane lipid catabolic process, in Granulosa Cells, Cell Line, Tumor (PMID 38056807)
- Deferoxamine inhibits the reaction [Cisplatin results in increased membrane lipid catabolic process], in Granulosa Cells, Cell Line, Tumor (PMID 38056807)
- ferrostatin-1 inhibits the reaction [Cisplatin results in increased membrane lipid catabolic process], in Granulosa Cells, Cell Line, Tumor (PMID 38056807)
- Rosiglitazone inhibits the reaction [Cisplatin results in increased membrane lipid catabolic process], in Granulosa Cells, Cell Line, Tumor (PMID 38056807)
- bromopyruvate promotes the reaction [Cisplatin results in decreased metabolic process], in MCF-7 Cells (PMID 28433571)
- Cisplatin results in decreased metabolic process, in Ovary, Cell Line, Tumor (PMID 24994473)
- Cisplatin results in decreased metabolic process, in MCF-7 Cells (PMID 28433571)
- hypericin inhibits the reaction [Cisplatin results in decreased metabolic process], in Ovary, Cell Line, Tumor (PMID 24994473)
